Paiva2020 - SEIAHRD model of transmission dynamics of COVID-19 (BioModels BIOMD0000000960)

Organism: Homo sapiens; Severe acute respiratory syndrome coronavirus 2
Publication: PMID 32735581
Annotated as: DOID:0080600

This paper proposes a dynamic model to describe and forecast the dynamics of the coronavirus disease COVID-19 transmission. The model is based on an approach previously used to describe the Middle East Respiratory Syndrome (MERS) epidemic. This methodology is used to describe the COVID-19 dynamics in six countries where the pandemic is widely spread, namely China, Italy, Spain, France, Germany, and the USA. For this purpose, data from the European Centre for Disease Prevention and Control (ECDC) are adopted. It is shown how the model can be used to forecast new infection cases and new deceased and how the uncertainties associated to this prediction can be quantified. This approach has the advantage of being relatively simple, grouping in few mathematical parameters the many conditions which affect the spreading of the disease. On the other hand, it requires previous data from the disease transmission in the country, being better suited for regions where the epidemic is not at a very early stage. With the estimated parameters at hand, one can use the model to predict the evolution of the disease, which in turn enables authorities to plan their actions. Moreover, one key advantage is the straightforward interpretation of these parameters and their influence over the evolution of the disease, which enables altering some of them, so that one can evaluate the effect of public policy, such as social distancing. The results presented for the selected countries confirm the accuracy to perform predictions.

Compartments: Country (size 1) NCIT:C16761, NCIT:C16428

Species
- Susceptible: initial 9.9e+06; NCIT:C171133
- Exposed: initial 36600; NCIT:C171133
- Infectious: initial 732; NCIT:C171133
- Asymptomatic: initial 2196; NCIT:C171133
- Hospitalized: initial 0; NCIT:C168447; NCIT:C171133; NCIT:C25179
- Recovered: initial 0; NCIT:C171133
- Deceased: initial 0; NCIT:C28554; NCIT:C171133
- Cumulative_Cases: initial 0; NCIT:C171133

Reactions
1. Susceptible_to_Exposed: Susceptible => Exposed
   modifiers: Infectious (raises the rate), Asymptomatic (raises the rate), Hospitalized (raises the rate)
   rate = Country * Rate_Law_for_Susceptible_to_Exposed(Susceptible, beta_1, Infectious, l_a_1, Asymptomatic, l_1, Hospitalized, Total_pop)
   NCIT:C171133
2. Exposed_to_Infectious: Exposed => Infectious
   rate = Country * kappa_rho * Exposed
   NCIT:C171133, NCIT:C168447, NCIT:C128320
3. Exposed_to_Asymptomatic: Exposed => Asymptomatic
   rate = Country * kappa_1_rho * Exposed
   NCIT:C171133, NCIT:C128320
4. Infectious_to_Hospitalized: Infectious => Hospitalized
   rate = Country * gamma_a * Infectious
   NCIT:C171133, NCIT:C25179
5. Infectious_to_Recovered: Infectious => Recovered
   rate = Country * gamma_i * Infectious
   NCIT:C171133, NCIT:C25746
6. Infectious_to_Deceased: Infectious => Deceased
   rate = Country * delta_I * Infectious
   NCIT:C171133, NCIT:C28554
7. Asymptomatic_to_Recovered: Asymptomatic => Recovered
   rate = Country * mu_1_delta_A * Asymptomatic
   NCIT:C25746, NCIT:C171133
8. Asymptomatic_to_Deceased: Asymptomatic => Deceased
   rate = Country * mu_delta_A * Asymptomatic
   NCIT:C171133, NCIT:C28554
9. Hospitalized_to_Deceased: Hospitalized => Deceased
   rate = Country * delta_H * Hospitalized
   NCIT:C28554, NCIT:C171133
10. Hospitalized_to_Recovered: Hospitalized => Recovered
   rate = Country * gamma_r * Hospitalized
   NCIT:C25746, NCIT:C171133
11. Cumulative cases: (nothing) => Cumulative_Cases
   modifier: Exposed (raises the rate)
   rate = Country * Rate_Law_for_Cumulative_cases(kappa_rho, Exposed)
   NCIT:C171133

Rules and equations
- kappa = ModelValue_0 * ModelValue_32 + ModelValue_1 * ModelValue_50 + ModelValue_2 * ModelValue_66 + ModelValue_3 * ModelValue_83 + ModelValue_4 * ModelValue_100 + ModelValue_5 * ModelValue_117
- rho = ModelValue_0 * ModelValue_31 + ModelValue_1 * ModelValue_51 + ModelValue_2 * ModelValue_67 + ModelValue_3 * ModelValue_84 + ModelValue_4 * ModelValue_101 + ModelValue_5 * ModelValue_118
- mu = ModelValue_0 * ModelValue_27 + ModelValue_1 * ModelValue_54 + ModelValue_2 * ModelValue_71 + ModelValue_3 * ModelValue_88 + ModelValue_4 * ModelValue_105 + ModelValue_5 * ModelValue_122
- gamma_a = ModelValue_0 * ModelValue_30 + ModelValue_1 * ModelValue_52 + ModelValue_2 * ModelValue_68 + ModelValue_3 * ModelValue_85 + ModelValue_4 * ModelValue_102 + ModelValue_5 * ModelValue_119
- gamma_i = ModelValue_0 * ModelValue_29 + ModelValue_1 * ModelValue_53 + ModelValue_2 * ModelValue_69 + ModelValue_3 * ModelValue_86 + ModelValue_4 * ModelValue_103 + ModelValue_5 * ModelValue_120
- l_1 = ModelValue_0 * l_1_China + ModelValue_1 * l_1_Italy + ModelValue_2 * l_1_Spain + ModelValue_3 * l_1_France + ModelValue_4 * l_1_Germany + ModelValue_5 * l_1_USA
- gamma_r = ModelValue_0 * ModelValue_28 + ModelValue_1 * ModelValue_128 + ModelValue_2 * ModelValue_70 + ModelValue_3 * ModelValue_87 + ModelValue_4 * ModelValue_104 + ModelValue_5 * ModelValue_121
- delta_H = ModelValue_0 * ModelValue_40 + ModelValue_1 * ModelValue_56 + ModelValue_2 * ModelValue_73 + ModelValue_3 * ModelValue_90 + ModelValue_4 * ModelValue_107 + ModelValue_5 * ModelValue_124
- Initial_infected_pop = ModelValue_0 * ModelValue_42 + ModelValue_1 * ModelValue_58 + ModelValue_2 * ModelValue_75 + ModelValue_3 * ModelValue_92 + ModelValue_4 * ModelValue_109 + ModelValue_5 * ModelValue_126
- delta_A = ModelValue_0 * ModelValue_39 + ModelValue_1 * ModelValue_55 + ModelValue_2 * ModelValue_72 + ModelValue_3 * ModelValue_72 + ModelValue_3 * ModelValue_89 + ModelValue_4 * ModelValue_106 + ModelValue_5 * ModelValue_123
- delta_I = ModelValue_0 * ModelValue_41 + ModelValue_1 * ModelValue_57 + ModelValue_2 * ModelValue_74 + ModelValue_3 * ModelValue_91 + ModelValue_4 * ModelValue_108 + ModelValue_5 * ModelValue_125
- l_a_1 = ModelValue_0 * l_a_1_China + ModelValue_1 * l_a_1_Italy + ModelValue_2 * ModelValue_64 + ModelValue_3 * l_a_1_France + ModelValue_4 * l_a_1_Germany + ModelValue_5 * l_a_1_USA
- beta_1 = ModelValue_0 * beta_1_China + ModelValue_1 * beta_1_Italy + ModelValue_2 * beta_1_Spain + ModelValue_3 * beta_1_France + ModelValue_4 * beta_1_Germany + ModelValue_5 * beta_1_USA
- kappa_rho = ModelValue_12 * ModelValue_13
- mu_delta_A = ModelValue_17 * ModelValue_18
- kappa_1_rho = ModelValue_12 * (1 - ModelValue_13)
- mu_1_delta_A = ModelValue_17 * (1 - ModelValue_18)
- Time_threshold = ModelValue_0 * ModelValue_43 + ModelValue_1 * ModelValue_59 + ModelValue_2 * ModelValue_76 + ModelValue_3 * ModelValue_93 + ModelValue_4 * ModelValue_110 + ModelValue_5 * ModelValue_127
- Total_pop = ModelValue_0 * ModelValue_130 + ModelValue_1 * ModelValue_131 + ModelValue_2 * ModelValue_132 + ModelValue_3 * ModelValue_133 + ModelValue_4 * ModelValue_134 + ModelValue_5 * ModelValue_135

Functions
- Rate_Law_for_Cumulative_cases(constant, E) = constant * E
- Rate_Law_for_Susceptible_to_Exposed(S, beta, I, l_a, A, l, H, N) = S * beta * (I + l_a * A + l * H) / N

Parameters
_1_Trigger_China (1_Trigger_China) = 1; _2_Trigger_Italy (2_Trigger_Italy) = 0; _3_Trigger_Spain (3_Trigger_Spain) = 0; _4_Trigger_France (4_Trigger_France) = 0; _5_Trigger_Germany (5_Trigger_Germany) = 0; _6_Trigger_USA (6_Trigger_USA) = 0; beta_1_China = 0.334; beta_2_China = 0.14; l_1_China = 0.673; l_2_China = 0.135; l_a_1_China = 8; l_a_2_China = 8
kappa_China = 0.44; rho_China = 0.053; gamma_a_China = 0.503; gamma_i_China = 0.263; gamma_r_China = 0.141; mu_China = 1.64; delta_A_China = 0; delta_H_China = 0.008; delta_I_China = 0.003; Initial_infected_pop_China = 732; Time_threshold_China = 18; beta_1_Italy = 0.189
beta_2_Italy = 0.081; l_1_Italy = 8; l_2_Italy = 8; l_a_1_Italy = 0.649; l_a_2_Italy = 0.649; kappa_Italy = 0.284; rho_Italy = 0.27; gamma_a_Italy = 0.224; gamma_i_Italy = 0.04; mu_Italy = 0.146; delta_A_Italy = 0; delta_H_Italy = 0.023
delta_I_Italy = 0.023; Initial_infected_pop_Italy = 648; Time_threshold_Italy = 30; beta_1_Spain = 0.382; beta_2_Spain = 0.16; l_1_Spain = 7.69; l_2_Spain = 6.49; l_a_1_Spain = 3.9; l_a_2_Spain = 3.9; kappa_Spain = 0.362; rho_Spain = 0.102; gamma_a_Spain = 0.116
gamma_i_Spain = 0.063; gamma_r_Spain = 0.281; mu_Spain = 1.03; delta_A_Spain = 0; delta_H_Spain = 0.019; delta_I_Spain = 0.016; Initial_infected_pop_Spain = 500; Time_threshold_Spain = 23; beta_1_France = 0.298; beta_2_France = 0.129; l_1_France = 8; l_2_France = 8
l_a_1_France = 8; l_a_2_France = 8; kappa_France = 0.309; rho_France = 0.033; gamma_a_France = 0.3; gamma_i_France = 0.02; gamma_r_France = 0.131; mu_France = 1.53; delta_A_France = 0; delta_H_France = 0.029; delta_I_France = 0.018; Initial_infected_pop_France = 575
Time_threshold_France = 26; beta_1_Germany = 0.135; beta_2_Germany = 0.055; l_1_Germany = 4.8; l_2_Germany = 1.13; l_a_1_Germany = 4.9; l_a_2_Germany = 4.9; kappa_Germany = 0.578; rho_Germany = 0.021; gamma_a_Germany = 0.542; gamma_i_Germany = 0.05; gamma_r_Germany = 0.036
mu_Germany = 0.302; delta_A_Germany = 0; delta_H_Germany = 0.003; delta_I_Germany = 0.002; Initial_infected_pop_Germany = 735; Time_threshold_Germany = 24; beta_1_USA = 0.303; beta_2_USA = 0.13; l_1_USA = 0.851; l_2_USA = 0.851; l_a_1_USA = 4.09; l_a_2_USA = 0.82
kappa_USA = 1.33; rho_USA = 1.01; gamma_a_USA = 0.055; gamma_i_USA = 0.296; gamma_r_USA = 0.018; mu_USA = 0.828; delta_A_USA = 0; delta_H_USA = 0.00029; delta_I_USA = 0.023; Initial_infected_pop_USA = 576; Time_threshold_USA = 51; gamma_r_Italy = 0.24
Total_pop_China = 1.1e+07 #; Total_pop_Italy = 6.04e+07 #; Total_pop_Spain = 4.69e+07 #; Total_pop_France = 6.7e+07 #; Total_pop_Germany = 8.3e+07 #; Total_pop_USA = 3.282e+08 #; ModelValue_0 (Initial for 1_Trigger_China) = 1; ModelValue_1 (Initial for 2_Trigger_Italy) = 0; ModelValue_2 (Initial for 3_Trigger_Spain) = 0; ModelValue_3 (Initial for 4_Trigger_France) = 0; ModelValue_4 (Initial for 5_Trigger_Germany) = 0; ModelValue_5 (Initial for 6_Trigger_USA) = 0
ModelValue_42 (Initial for Initial_infected_pop_China) = 732; ModelValue_92 (Initial for Initial_infected_pop_France) = 575; ModelValue_109 (Initial for Initial_infected_pop_Germany) = 735; ModelValue_58 (Initial for Initial_infected_pop_Italy) = 648; ModelValue_75 (Initial for Initial_infected_pop_Spain) = 500; ModelValue_126 (Initial for Initial_infected_pop_USA) = 576; ModelValue_26 (Initial for Time_threshold) = 18; ModelValue_43 (Initial for Time_threshold_China) = 18; ModelValue_93 (Initial for Time_threshold_France) = 26; ModelValue_110 (Initial for Time_threshold_Germany) = 24; ModelValue_59 (Initial for Time_threshold_Italy) = 30; ModelValue_76 (Initial for Time_threshold_Spain) = 23
ModelValue_127 (Initial for Time_threshold_USA) = 51; ModelValue_130 (Initial for Total_pop_China) = 1.1e+07; ModelValue_133 (Initial for Total_pop_France) = 6.7e+07; ModelValue_134 (Initial for Total_pop_Germany) = 8.3e+07; ModelValue_131 (Initial for Total_pop_Italy) = 6.04e+07; ModelValue_132 (Initial for Total_pop_Spain) = 4.69e+07; ModelValue_135 (Initial for Total_pop_USA) = 3.282e+08; ModelValue_18 (Initial for delta_A) = 0; ModelValue_39 (Initial for delta_A_China) = 0; ModelValue_89 (Initial for delta_A_France) = 0; ModelValue_106 (Initial for delta_A_Germany) = 0; ModelValue_55 (Initial for delta_A_Italy) = 0
ModelValue_72 (Initial for delta_A_Spain) = 0; ModelValue_123 (Initial for delta_A_USA) = 0; ModelValue_40 (Initial for delta_H_China) = 0.008; ModelValue_90 (Initial for delta_H_France) = 0.029; ModelValue_107 (Initial for delta_H_Germany) = 0.003; ModelValue_56 (Initial for delta_H_Italy) = 0.023; ModelValue_73 (Initial for delta_H_Spain) = 0.019; ModelValue_124 (Initial for delta_H_USA) = 0.00029; ModelValue_41 (Initial for delta_I_China) = 0.003; ModelValue_91 (Initial for delta_I_France) = 0.018; ModelValue_108 (Initial for delta_I_Germany) = 0.002; ModelValue_57 (Initial for delta_I_Italy) = 0.023
ModelValue_74 (Initial for delta_I_Spain) = 0.016; ModelValue_125 (Initial for delta_I_USA) = 0.023; ModelValue_30 (Initial for gamma_a_China) = 0.503; ModelValue_85 (Initial for gamma_a_France) = 0.3; ModelValue_102 (Initial for gamma_a_Germany) = 0.542; ModelValue_52 (Initial for gamma_a_Italy) = 0.224; ModelValue_68 (Initial for gamma_a_Spain) = 0.116; ModelValue_119 (Initial for gamma_a_USA) = 0.055; ModelValue_29 (Initial for gamma_i_China) = 0.263; ModelValue_86 (Initial for gamma_i_France) = 0.02; ModelValue_103 (Initial for gamma_i_Germany) = 0.05; ModelValue_53 (Initial for gamma_i_Italy) = 0.04
ModelValue_69 (Initial for gamma_i_Spain) = 0.063; ModelValue_120 (Initial for gamma_i_USA) = 0.296; ModelValue_28 (Initial for gamma_r_China) = 0.141; ModelValue_87 (Initial for gamma_r_France) = 0.131; ModelValue_104 (Initial for gamma_r_Germany) = 0.036; ModelValue_128 (Initial for gamma_r_Italy) = 0.24; ModelValue_70 (Initial for gamma_r_Spain) = 0.281; ModelValue_121 (Initial for gamma_r_USA) = 0.018; ModelValue_12 (Initial for kappa) = 0.44; ModelValue_32 (Initial for kappa_China) = 0.44; ModelValue_83 (Initial for kappa_France) = 0.309; ModelValue_100 (Initial for kappa_Germany) = 0.578
ModelValue_50 (Initial for kappa_Italy) = 0.284; ModelValue_66 (Initial for kappa_Spain) = 0.362; ModelValue_117 (Initial for kappa_USA) = 1.33; ModelValue_64 (Initial for l_a_1_Spain) = 3.9; ModelValue_17 (Initial for mu) = 1.64; ModelValue_27 (Initial for mu_China) = 1.64; ModelValue_88 (Initial for mu_France) = 1.53; ModelValue_105 (Initial for mu_Germany) = 0.302; ModelValue_54 (Initial for mu_Italy) = 0.146; ModelValue_71 (Initial for mu_Spain) = 1.03; ModelValue_122 (Initial for mu_USA) = 0.828; ModelValue_13 (Initial for rho) = 0.053
ModelValue_31 (Initial for rho_China) = 0.053; ModelValue_84 (Initial for rho_France) = 0.033; ModelValue_101 (Initial for rho_Germany) = 0.021; ModelValue_51 (Initial for rho_Italy) = 0.27; ModelValue_67 (Initial for rho_Spain) = 0.102; ModelValue_118 (Initial for rho_USA) = 1.01

Initial assignments
- Susceptible = 0.9 * Total_pop
- Exposed = 50 * Infectious
- Infectious = Initial_infected_pop
- Asymptomatic = 3 * Infectious
- ModelValue_0 = _1_Trigger_China
- ModelValue_1 = _2_Trigger_Italy
- ModelValue_2 = _3_Trigger_Spain
- ModelValue_3 = _4_Trigger_France
- ModelValue_4 = _5_Trigger_Germany
- ModelValue_5 = _6_Trigger_USA
- ModelValue_42 = Initial_infected_pop_China
- ModelValue_92 = Initial_infected_pop_France
- ModelValue_109 = Initial_infected_pop_Germany
- ModelValue_58 = Initial_infected_pop_Italy
- ModelValue_75 = Initial_infected_pop_Spain
- ModelValue_126 = Initial_infected_pop_USA
- ModelValue_26 = Time_threshold
- ModelValue_43 = Time_threshold_China
- ModelValue_93 = Time_threshold_France
- ModelValue_110 = Time_threshold_Germany
- ModelValue_59 = Time_threshold_Italy
- ModelValue_76 = Time_threshold_Spain
- ModelValue_127 = Time_threshold_USA
- ModelValue_130 = Total_pop_China
- ModelValue_133 = Total_pop_France
- ModelValue_134 = Total_pop_Germany
- ModelValue_131 = Total_pop_Italy
- ModelValue_132 = Total_pop_Spain
- ModelValue_135 = Total_pop_USA
- ModelValue_18 = delta_A
- ModelValue_39 = delta_A_China
- ModelValue_89 = delta_A_France
- ModelValue_106 = delta_A_Germany
- ModelValue_55 = delta_A_Italy
- ModelValue_72 = delta_A_Spain
- ModelValue_123 = delta_A_USA
- ModelValue_40 = delta_H_China
- ModelValue_90 = delta_H_France
- ModelValue_107 = delta_H_Germany
- ModelValue_56 = delta_H_Italy
- ModelValue_73 = delta_H_Spain
- ModelValue_124 = delta_H_USA
- ModelValue_41 = delta_I_China
- ModelValue_91 = delta_I_France
- ModelValue_108 = delta_I_Germany
- ModelValue_57 = delta_I_Italy
- ModelValue_74 = delta_I_Spain
- ModelValue_125 = delta_I_USA
- ModelValue_30 = gamma_a_China
- ModelValue_85 = gamma_a_France
- ModelValue_102 = gamma_a_Germany
- ModelValue_52 = gamma_a_Italy
- ModelValue_68 = gamma_a_Spain
- ModelValue_119 = gamma_a_USA
- ModelValue_29 = gamma_i_China
- ModelValue_86 = gamma_i_France
- ModelValue_103 = gamma_i_Germany
- ModelValue_53 = gamma_i_Italy
- ModelValue_69 = gamma_i_Spain
- ModelValue_120 = gamma_i_USA
- ModelValue_28 = gamma_r_China
- ModelValue_87 = gamma_r_France
- ModelValue_104 = gamma_r_Germany
- ModelValue_128 = gamma_r_Italy
- ModelValue_70 = gamma_r_Spain
- ModelValue_121 = gamma_r_USA
- ModelValue_12 = kappa
- ModelValue_32 = kappa_China
- ModelValue_83 = kappa_France
- ModelValue_100 = kappa_Germany
- ModelValue_50 = kappa_Italy
- ModelValue_66 = kappa_Spain
- ModelValue_117 = kappa_USA
- ModelValue_64 = l_a_1_Spain
- ModelValue_17 = mu
- ModelValue_27 = mu_China
- ModelValue_88 = mu_France
- ModelValue_105 = mu_Germany
- ModelValue_54 = mu_Italy
- ModelValue_71 = mu_Spain
- ModelValue_122 = mu_USA
- ModelValue_13 = rho
- ModelValue_31 = rho_China
- ModelValue_84 = rho_France
- ModelValue_101 = rho_Germany
- ModelValue_51 = rho_Italy
- ModelValue_67 = rho_Spain
- ModelValue_118 = rho_USA

Events
- event: when time >= ModelValue_26, set beta_1_China = beta_2_China, beta_1_France = beta_2_France, beta_1_Germany = beta_2_Germany, beta_1_Italy = beta_2_Italy, beta_1_Spain = beta_2_Spain, beta_1_USA = beta_2_USA, l_1_China = l_2_China, l_1_France = l_2_France, l_1_Germany = l_2_Germany, l_1_Italy = l_2_Italy, l_1_Spain = l_2_Spain, l_1_USA = l_2_USA, l_a_1_China = l_a_2_China, l_a_1_France = l_a_2_France, l_a_1_Germany = l_a_2_Germany, l_a_1_Italy = l_a_2_Italy, l_a_1_Spain = l_a_2_Spain, l_a_1_USA = l_a_2_USA